Type: microRNA
Organism: Homo sapiens

Targets:
- [this microRNA] represses the expression of CCR6 by post transcriptional regulation. PMID 24385540
- [this microRNA] represses the expression of RIPK2 by post transcriptional regulation. PMID 26391398

Regulator: hsa-miR-150-5p
Identifier: URS000016FD1A_9606